An enzyme class
Reactions measured:
- NAD+ + H2O + 2-Oxoaldehyde <-> NADH + H+ + 2-Oxo acid
- NAD+ + H2O + Methylglyoxal <-> Pyruvate + NADH + H+
- H2O + NADP+ + Methylglyoxal <-> Pyruvate + H+ + NADPH
- NAD+ + H2O + D-Lactaldehyde <-> NADH + H+ + D-Lactate
- NAD+ + H2O + Hydroxypyruvaldehyde <-> NADH + H+ + 3-Hydroxypyruvate
- H2O + Methylglyoxal + 3-Acetylpyridine-adenine dinucleotide <-> Pyruvate + H+ + Reduced 3-acetylpyridine-adenine dinucleotide
- NAD+ + H2O + Phenylglyoxal <-> NADH + H+ + alpha-Oxo-benzeneacetic acid
- NAD+ + H2O + Glyoxal <-> NADH + H+ + Glyoxylate
- H2O + Methylglyoxal + thio-NAD+ <-> Pyruvate + H+ + thio-NADH
- NAD+ + H2O + 2-Keto-3-deoxy-D-glucose <-> NADH + H+ + 2-Dehydro-3-deoxy-D-gluconate
- NAD+ + H2O + 3-Deoxy-D-glucosone <-> NADH + 2-Dehydro-3-deoxy-D-gluconate

EC 1.2.1.23, 2-oxoaldehyde dehydrogenase (NAD+) (SABIO-RK enzyme)
Other names: 2-oxoaldehyde:NAD+ 2-oxidoreductase; alpha-ketoaldehyde dehydrogenase; methylglyoxal dehydrogenase; NAD+-linked alpha-ketoaldehyde dehydrogenase; 2-ketoaldehyde dehydrogenase; NAD+-dependent alpha-ketoaldehyde dehydrogenase; 2-oxoaldehyde dehydrogenase (NAD+)
Class: Oxidoreductases > Acting on the aldehyde or oxo group of donors > With NAD(+) or NADP(+) as acceptor